Pathway figure: Cordycepin function in chondrogenesis and chondrocyte hypertrophy of MSCs
Paper: PMC5227296
Automatic matches of the figure's words to Homo sapiens gene names (unchecked): NOTCH2, NOTCH1, HEYL, HEY1, ID2
